Reaction: L-leucine + ATP + L-serine = ADP + Ser Leu + phosphate
Not balanced or not checked.
Compounds:
- L-leucine (MNXM1106761; chebi:57427), C6H13NO2, charge 0, SMILES CC(C)C[C@H]([NH3+])C(=O)[O-]
- ATP (MNXM3; chebi:30616), C10H12N5O13P3, charge -4, SMILES NC1=NC=NC2=C1N=CN2[C@@H]1O[C@H](COP(=O)([O-])OP(=O)([O-])OP(=O)([O-])[O-])[C@@H](O)[C@H]1O
- L-serine (MNXM737787; chebi:33384), C3H7NO3, charge 0, SMILES [NH3+][C@@H](CO)C(=O)[O-]
- ADP (MNXM40333; chebi:456216), C10H12N5O10P2, charge -3, SMILES NC1=NC=NC2=C1N=CN2[C@@H]1O[C@H](COP(=O)([O-])OP(=O)([O-])[O-])[C@@H](O)[C@H]1O
- Ser Leu (MNXM732572; biggM:ser_L_leu__L)
- phosphate (MNXM9; chebi:43474), HO4P, charge -2, SMILES [H]OP(=O)([O-])[O-]

The same reaction in each source database:
- BiGG: ADP C10H12N5O10P2 + H+ + Phosphate + Ser Leu C9H18N2O4 = ATP C10H12N5O13P3 + L-Leucine + L-Serine

Names: L amino acid ligase ser leu

Source identifiers: BiGG LAAL14
MetaNetX MNXR145349
